MNXR169759: reaction in the MetaNetX namespace

Reaction: acetate + spermine = N(1)-acetylspermine + H2O
Mass and charge balanced.
Compounds:
- acetate (MNXM26; chebi:30089), C2H3O2, charge -1, SMILES CC(=O)[O-]
- spermine (MNXM408; chebi:45725), C10H30N4, charge 4, SMILES [NH3+]CCC[NH2+]CCCC[NH2+]CCC[NH3+]
- N(1)-acetylspermine (MNXM600; chebi:58101), C12H31N4O, charge 3, SMILES CC(=O)NCCC[NH2+]CCCC[NH2+]CCC[NH3+]
- H2O (WATER; mnx:WATER), H2O, charge 0, SMILES [H]O[H]

The same reaction in each source database:
- Rhea 51896: N(1)-acetylspermine + H2O = spermine + acetate
